ascofuranol (cpd38793) in ModelSEED biochemistry

formula C23H30ClO5, charge -1; SMILES C/C(=C\Cc1c([O-])c(Cl)c(C)c(C=O)c1O)CC/C=C(\C)[C@@H]1C[C@H](O)C(C)(C)O1; InChIKey YHXSUSPTGLHIRR-UZFWGDPLSA-M

ChEBI 146159

Formed in:
- 16-hydroxy-ilicicolin A epoxide <=> ascofuranol (rxn55399)
Consumed in:
- Sulfur-Acceptors + ascofuranol <=> 2 H+ + Donor-H2 + ascofuranone (rxn55400)